# Lrp/AsnC family transcriptional regulator, cysteine-sensing transcriptional activator
KEGG ortholog K05800
Symbol: decR, cyuR

Functional classification
- KEGG Orthology (KO) > Brite Hierarchies > Protein families: genetic information processing > Transcription factors
- Transcription factors > Prokaryotic type > Helix-turn-helix > Lrp/AsnC family

Genes in model organisms
- Escherichia coli K-12 MG1655: decR
- Pseudomonas aeruginosa PAO1: PA2028

Cross-references
- COG: COG1522

References
- Peekhaus N et al. The glutamate uptake regulatory protein (Grp) of Zymomonas mobilis and its relation to the global regulator Lrp of Escherichia coli. J Bacteriol 177:5140-7 (1995) PMID:7665494
- Shimada T et al. Transcription factor DecR (YbaO) controls detoxification of L-cysteine in Escherichia coli. Microbiology (Reading) 162:1698-1707 (2016) PMID:27435271
